MNXR128620: 2-keto-4-methylthiobutyrate transamination

Reaction: 3-(4-hydroxyphenyl)pyruvate (MNXM153) + L-methionine (MNXM738804) = 4-methylsulfanyl-2-oxobutanoate (MNXM276) + L-tyrosine (MNXM76)
Mass and charge balanced.
Compounds:
- 3-(4-hydroxyphenyl)pyruvate (MNXM153; chebi:36242), C9H7O4, charge -1, SMILES O=C([O-])C(=O)CC1=CC=C(O)C=C1
- L-methionine (MNXM738804; chebi:57844), C5H11NO2S, charge 0, SMILES CSCC[C@H]([NH3+])C(=O)[O-]
- 4-methylsulfanyl-2-oxobutanoate (MNXM276; chebi:16723), C5H7O3S, charge -1, SMILES CSCCC(=O)C(=O)[O-]
- L-tyrosine (MNXM76; chebi:58315), C9H11NO3, charge 0, SMILES [NH3+][C@@H](CC1=CC=C(O)C=C1)C(=O)[O-]
EC numbers: 2.6.1.5 (tyrosine transaminase)

The same reaction in each source database:
- BiGG UNK4 (2-keto-4-methylthiobutyrate transamination): 3-(4-Hydroxyphenyl)pyruvate + L-Methionine = L-Tyrosine + 2-keto-4-methylthiobutyrate
- Rhea 47084: 4-methylsulfanyl-2-oxobutanoate + L-tyrosine = 3-(4-hydroxyphenyl)pyruvate + L-methionine
- ModelSEED rxn11208 (methionine aminotransferase; Aminotransferase; R15-RXN.c.maizeexp.P-HYDROXY-PHENYLPYRUVATE_TYR): L-Tyrosine + 4-methylthio 2-oxobutyrate = L-Methionine + p-hydroxyphenylpyruvate
